Ano1 (anoctamin 1, calcium activated chloride channel)
Mus musculus, PhosphoSitePlus regulatory sites

Protein type: Membrane protein, integral; Membrane protein, multi-pass; Transporter; Transporter, ion channel
UniProt: Q8BHY3

Modified sites with a known effect (2):
- S471 phosphorylation: EKSLRKEsRNKETDK | domain Anoctamin | function: activity, induced | PMID 31461344
- S673 phosphorylation: YLKLRRQsPSDREEY | domain Anoctamin | function: activity, induced; protein conformation; activity, inhibited | process: cell cycle regulation; cell growth, induced | note: regulating ANO1 Cl- currents | PMID 29081444; 33199590
